Pathway figure: Vitamin D and Cardiovascular Disease: Can Novel Measures of Vitamin D Status Improve Risk Prediction and Address the Vitamin D Racial Paradox?
Paper: Vitamin D and Cardiovascular Disease: Can Novel Measures of Vitamin D Status Improve Risk Prediction and Address the Vitamin D Racial Paradox?. Samuel M. Kim, et al. Curr Cardiovasc Risk Rep. 2017 Jan;11(1):3. PMC5330313, F1

Caption: Vitamin D can be obtained in the form of D3 from conversion of 7-dehydrocholestrol in the skin after exposure to UVB or in dietary forms of D2 or D3. D2 and D3 are then hydroxylated to 25-hydroxyvitamin D in the liver. 25(OH)D circulates as the predominant storage form, with the majority bound to vitamin D binding protein (VDBP). Subsequently, the 25(OH)D is hydroxylated by the 1α hydroxylase in the kidney, converting it to the active 1,25(OH)2D. 1,25(OH)2D then circulates and binds to the vitamin D receptor (VDR) in various tissue cells including cardiovascular tissues which triggers cellular activity. Both 25(OH)D and 1,25(OH)2D can be catabolized with 24-hydroxylase activity and ultimately excreted by the kidneys.
